Transcriptome Analysis Reveals Brassinolide Signaling Pathway Control of Foxtail Millet Seedling Starch and Sucrose Metabolism under Freezing Stress, with Implications for Growth and Development
Transcriptome Analysis Reveals Brassinolide Signaling Pathway Control of Foxtail Millet Seedling Starch and Sucrose Metabolism under Freezing Stress, with Implications for Growth and Development. Xiatong Zhao, et al. Int J Mol Sci. 2023 Jul;24(14):11590. PMC10380969, F11

Proposed model of foxtail millet response to freezing stress. Under freezing stress, the cell membrane of foxtail millet senses external frozen signals, which are then transmitted to the nucleus by antioxidants. The BR signal, starch and sucrose metabolism, and many related transcription factors are induced to positively regulate plant freezing tolerance. Freezing damage results in the accumulation of starch, which in turn releases a portion of maltose. This maltose is then metabolized into sucrose and free hexose. Sucrose is subsequently transported to the leaves, where it enhances freezing resistance. Solid and broken arrows indicate activation and speculative regulation, respectively, whereas lines ending with a bar show negative regulation.
